# cap-associated protein CAF20
KEGG ortholog K03261
Symbol: CAF20

Genes in model organisms:
Saccharomyces cerevisiae (budding yeast): CAF20

References:
Gingras AC et al. eIF4 initiation factors: effectors of mRNA recruitment to ribosomes and regulators of translation.
Park YU et al. Identification of translational regulation target genes during filamentous growth in Saccharomyces cerevisiae: regulatory role of Caf20 and Dhh1.
